KCNMA1 (potassium calcium-activated channel subfamily M alpha 1)
Homo sapiens, PhosphoSitePlus regulatory sites

Protein type: Channel, potassium; Endoplasmic reticulum; Membrane protein, integral; Membrane protein, multi-pass
UniProt: Q12791

Modified sites with a known effect (3):
- S978 phosphorylation: PPGMDRSsPDNSPVH | function: activity, induced | PMID 11078709
- S992 phosphorylation: HGMLRQPsITTGVNI | function: activity, induced | PMID 11078709
- S1200 phosphorylation: SHSSQSSsKKSSSVH | function: activity, induced | PMID 19592459
